Pyruvic Acid
Sus scrofa domesticus, Comparative Toxicogenomics Database, MeSH D019289

Effects on cell and tissue processes:
- [Acetaminophen results in increased positive regulation of glycolytic process] which results in increased abundance of Pyruvic Acid, in Plasma (PMID 32061126)
